EC 1.3.1.42: 12-oxophytodienoate reductase (BRENDA) (part 1 of 3)
Reaction: 8-[(1R,2R)-3-oxo-2-{(Z)-pent-2-enyl}cyclopentyl]octanoate + NADP+ = (15Z)-12-oxophyto-10,15-dienoate + NADPH + H+
Class: Oxidoreductases > Acting on the CH-CH group of donors > With NAD+ or NADP+ as acceptor
Synonyms: 12-oxo phytodienoic acid reductase, 12-oxo-phytodienoate acid reductase, 12-oxo-phytodienoic acid reductase, 12-oxophytodienoate reductase, 12-oxophytodienoate reductase 1, 12-oxophytodienoate reductase 3, 12-oxophytodienoate reductase isoform 3, 12-oxophytodienoate-10,11-reductase, 12-oxophytodienoate10,11-reductase, CsOPR3, cyclopentenone reductase, HvOPR1, More, morphine reductase, old yellow enzyme, OPDA reductase, OPDA reductase I, OPR, OPR-1, OPR-3, OPR1, OPR2, OPR3, OPR3 oxidoreductase, OPR4, OPR5, OPR6, OPR7, OPR8, OPRI, OPRII, OsOPR01-1, OsOPR02-1, OsOPR04-1, OsOPR06-1, OsOPR08-1, OsOPR10, OsOPR11, OsOPR6, OsOPR7, OsOPR8, oxophytodienoate reductase, oxophytodienoic acid reductase, OYE, phytodienoic acid reductase, S64, TaOPR1
KEGG pathways: Biosynthesis of secondary metabolites; alpha-Linolenic acid metabolism
MetaCyc pathways: jasmonic acid biosynthesis

Protein:
- Zea mays, Saccharomyces pastorianus, Arabidopsis sp., Arabidopsis thaliana, Bryonia dioica, Capnoides sempervirens, Solanum lycopersicum, Pseudomonas putida, Chlamydomonas reinhardtii, Medicago truncatula, Oryza sativa, Physcomitrium patens, Picea sitchensis, Populus trichocarpa, Selaginella moellendorffii, Sorghum bicolor, Volvox carteri, Hordeum vulgare, Camellia sinensis, Populus tremula x Populus alba [Vick 1986, Schaller 1997, Schaller 1998, Biesgen 1999, Costa 2000, Schaller 2000, Breithaupt 2001, Fox 2005, Craig 1998, Li 2009, Abu-Romman 2012, Li 2011, Han 2011, Xin 2017, Komarkova 2020]
- (L.) Heynta wild-type ecotype Columbia(Col-0); Arabidopsis thaliana [Biesgen 1999, Costa 2000, Schaller 2000]
- L. cv Sundak; Helianthus annuus [Vick 1982, Vick 1984]
- corn, L. cv. NKPX443 Northrup king; Zea mays [Vick 1982, Vick 1984]
- cultivar Nipponbare; Oryza sativa [Tani 2008]
- ecotype Col-0, 3 isozymes OPR1-3; Arabidopsis thaliana [Strassner 2002]
- egg plant; Solanum melongena [Vick 1984]
- flax, L. cv Linott; Linum usitatissimum [Vick 1984]
- isozyme OPR3; Arabidopsis thaliana [Malone 2004]
- oat, L. cv Moore; Avena sativa [Vick 1984]
- rock harlequin; Capnoides sempervirens [Schaller 1997, Schaller 1998, Costa 2000]
- salinity-tolerant bread wheat cultivar SR3; Triticum aestivum [Dong 2013]
- wheat, L. cv Thatcher; Triticum aestivum [Vick 1984]
- white bryony; Bryonia dioica [Schaller 1998]
- yeast; Saccharomyces cerevisiae [Schaller 1997, Schaller 1998, Costa 2000, Schaller 2000]
- OPDAR (Q9AVK9) (cv. Midoriusui); Pisum sativum [Ishiga 2002]
- OPR1 (Q49HE4) (OPR1); Zea mays [Gu 2008]
- OPR1 (Q84QK0); Oryza sativa [Yara 2008]
- OPR1 (Q84QK0) (cv. BL-1, enzyme OsOPR1); Oryza sativa [Sobajima 2003]
- OPR1 (Q8LAH7); Arabidopsis thaliana [Schaller 1997]
- OPR1 (Q9XG54); Solanum lycopersicum [Kudisch 2020]
- OPR2 (Q8GYB8), OPR1 (Q8LAH7), OPR3 (Q9FUP0) (OPR2 (Q8GYB8): ecotypes Col-0 and Wassilewskija; OPR1 (Q8LAH7): ecotypes Col-0 and Wassilewskija; OPR3 (Q9FUP0): ecotypes Col-0 and Wassilewskija); Arabidopsis thaliana [Beynon 2009]
- OPR3 (Q9FEW9) (isoform OPR3); Solanum lycopersicum [Breithaupt 2006]
- OPR3 (Q9FEW9), OPR1 (Q9XG54); Solanum lycopersicum [Hall 2007, Breithaupt 2009]
- OPR3 (Q9FEW9), OPR2 (Q9FEX0), OPR1 (Q9XG54) (OPR3 (Q9FEW9): isozyme OPR3; 3 isozymes OPR1-3; OPR2 (Q9FEX0): isozyme OPR2, 12-oxophytodienoate-like protein; 3 isozymes OPR1-3, 12-oxophytodienoate-like protein; OPR1 (Q9XG54): isozyme OPR1; 3 isozymes OPR1-3); Solanum lycopersicum [Strassner 2002]
- OPR3 (Q9FUP0); Arabidopsis thaliana [Li 2009, Pigolev 2018]
- OPR3 (Q9FUP0) (cf. EC 1.6.5.4); Arabidopsis thaliana [Maynard 2020]
- OPR8 (Q49HD7), OPR7 (Q49HD8), OPR6 (Q49HD9), OPR5 (Q49HE0), OPR4 (Q49HE1), OPR3 (Q49HE2), OPR2 (Q49HE3), OPR1 (Q49HE4) (OPR8 (Q49HD7): OPR8; OPR7 (Q49HD8): OPR7; OPR6 (Q49HD9): OPR6; OPR5 (Q49HE0): OPR5; OPR4 (Q49HE1): OPR4; OPR3 (Q49HE2): OPR3; OPR2 (Q49HE3): OPR2; OPR1 (Q49HE4): OPR1); Zea mays [Engelberth 2007]
- PsOPR6 (Q76FR7), PsOPR4 (Q76FR8), PsOPR5 (Q76FR9), PsOPR3 (Q76FS0), PsOPR1 (Q76FS1), OPDAR (Q9AVK9) (PsOPR6 (Q76FR7): isozyme OPR6; 6 isozymes of enzyme family subgroup I; PsOPR4 (Q76FR8): isozyme OPR5; 6 isozymes of enzyme family subgroup I; PsOPR5 (Q76FR9): isozyme OPR4; 6 isozymes of enzyme family subgroup I; PsOPR3 (Q76FS0): isozyme OPR3; 6 isozymes of enzyme family subgroup I; PsOPR1 (Q76FS1): isozyme OPR1; 6 isozymes of enzyme family subgroup I; OPDAR (Q9AVK9): isozyme OPR2; 6 isozymes of enzyme family subgroup I); Pisum sativum [Matsui 2004]

Reaction and mechanism:
- 8-[(1R,2R)-3-oxo-2-{(Z)-pent-2-enyl}cyclopentyl]octanoate + NADP+ = (15Z)-12-oxophyto-10,15-dienoate + NADPH + H+ (catalyzes the reduction of natural (+)-cis-12-oxophytodienoate for the jasmonic acid biosynthesis); Oryza sativa [Tani 2008]

Natural substrates and products:
- OPR1-like enzymes are highly selective, accepting only (9R,13R)-12-oxophytodienoate as a substrate; Solanum lycopersicum [Breithaupt 2009]
- isozyme belongs to the OPR enzyme family subgroup I, which is not required for jasmonate biosynthesis; Pisum sativum [Matsui 2004]
- isozymes belong to the OPR enzyme family subgroup I, which is not required for jasmonate biosynthesis; Pisum sativum [Matsui 2004]
- phylogenetic analysis; Solanum lycopersicum [Strassner 2002]
- phylogenetic analysis, enzyme is involved in octadecanoid biosynthesis which has differential roles for in the local versus the systemic wound response; Solanum lycopersicum [Strassner 2002]
- phylogenetic analysis, isozyme OPR3 is induced in self-defense signalling, enzyme is involved in octadecanoid and jasmonate biosynthesis with differential roles for in the local versus the systemic wound response, cDNA micro array analysis; Arabidopsis thaliana [Strassner 2002]
- physiological role of the enzyme; Oryza sativa [Sobajima 2003]
- suppressor-inducible enzyme activity leads to jasmonate biosynthesis or related compound, which might contribute to compatibility by specific activation of the octadecanoid pathway and inhibition of the phenylpropanoid biosynthetic pathway; Pisum sativum [Ishiga 2002]
- (15Z)-12-oxophyto-10,15-dienoate + NADPH -> 8-[(1R,2R)-3-oxo-2-((Z)-pent-2-enyl)cyclopentyl]octanoate + NADP+; Arabidopsis thaliana, Solanum lycopersicum [Strassner 2002]
- (15Z)-12-oxophyto-10,15-dienoate + NADPH -> 8-[(1R,2R)-3-oxo-2-((Z)-pent-2-enyl)cyclopentyl]octanoate + NADP+ (leads to jasmonate biosynthesis); Oryza sativa [Sobajima 2003]
- (9R,13R)-(15Z)-12-oxophyto-10,15-dienoate + NADPH -> (9R,13R)-8-[(1R,2R)-3-oxo-2-((Z)-pent-2-enyl)cyclopentyl]octanoate + NADP+; Solanum lycopersicum [Strassner 2002]
- (9S,13S)-(15Z)-12-oxophyto-10,15-dienoate + NADPH -> (9S,13S)-8-[(1R,2R)-3-oxo-2-((Z)-pent-2-enyl)cyclopentyl]octanoate + NADP+ (product is an intermediate in the jasmonate biosynthesis); Arabidopsis thaliana [Malone 2004]
- (9S,13S)-(15Z)-12-oxophyto-10,15-dienoate + NADPH -> (9S,13S)-8-[(1R,2R)-3-oxo-2-((Z)-pent-2-enyl)cyclopentyl]octanoate + NADP+ (product is the direct precursor in the jasmonate biosynthesis); Solanum lycopersicum [Strassner 2002]
- (9S,13S)-12-oxo-phytodienoic acid + NADPH + H+ -> 3-oxo-2((2Z)-pentenyl)-cyclopentane-1-octanoic acid + NADP+ (enzyme is a FMN-dependent oxidoreductase that catalyzes the reduction of the cyclopentenone (9S,13S)-12-oxophytodienoate to the corresponding cyclopentanone in the biosynthesis of the plant hormone jasmonic acid); Solanum lycopersicum [Breithaupt 2009]
- (9S,13S)-12-oxo-phytodienoic acid + NADPH + H+ -> ? (FMN-dependent oxidoreductase, biosynthesis of the plant hormone jasmonic acid, the enzyme in plants relates to old yellow enzyme (OYE) from Saccharomyces cerevisiae); Solanum lycopersicum [Breithaupt 2009]
- (9S,13S)-12-oxo-phytodienoic acid + NADPH -> 3-oxo-2((2Z)-pentenyl)-cyclopentane-1-octanoic acid + NADP+; Arabidopsis thaliana [Schaller 1998]
- (9S,13S)-12-oxo-phytodienoic acid + NADPH -> 3-oxo-2((2Z)-pentenyl)-cyclopentane-1-octanoic acid + NADP+ (OPR3 is the isoenzyme relevant for jasmonate biosynthesis); Arabidopsis thaliana [Schaller 2000]
- (9S,13S)-12-oxo-phytodienoic acid + NADPH -> 3-oxo-2((2Z)-pentenyl)-cyclopentane-1-octanoic acid + NADP+ (OPRII reduces all 4 OPDA isomers); Capnoides sempervirens [Schaller 1998]
- (9S,13S)-12-oxo-phytodienoic acid + NADPH -> 3-oxo-2((2Z)-pentenyl)-cyclopentane-1-octanoic acid + NADP+ (reductase specific for the natural cis-OPDA enatiomer encoded by OPR2); Capnoides sempervirens [Schaller 2000]
- (9S,13S)-12-oxophytodienoic acid + NADPH + H+ -> 3-oxo-2-((2Z)-pentenyl)-cyclopentane-1-octanoic acid + NADP+ (OPR3 is involved in jasmonic acid biosynthesis); Arabidopsis thaliana [Beynon 2009]
- 12-oxo-cis-phythodienoic acid + NADPH -> cis-3-oxo-2-(2'-pentenyl)cyclopentane-1-octanoic acid + NADP+; Zea mays [Costa 2000]
- 12-oxo-cis-phythodienoic acid + NADPH -> cis-3-oxo-2-(2'-pentenyl)cyclopentane-1-octanoic acid + NADP+ (enzyme induced upon wounding; product: OPC-8:0); Arabidopsis sp. [Costa 2000]
- 12-oxo-cis-phythodienoic acid + NADPH -> cis-3-oxo-2-(2'-pentenyl)cyclopentane-1-octanoic acid + NADP+ (enzyme of the octadecanoid pathway leading to jasmonic acid); Arabidopsis thaliana [Biesgen 1999]
- 12-oxo-cis-phythodienoic acid + NADPH -> cis-3-oxo-2-(2'-pentenyl)cyclopentane-1-octanoic acid + NADP+ (third enzyme of the biosynthesis pathway of jasmonic acid from linolenic acid, enzyme catalyzes the reduction of a double bond in the cyclopentenone ring of 12-oxo-PDA); Zea mays, Helianthus annuus, Triticum aestivum, Avena sativa, Solanum melongena, Linum usitatissimum [Vick 1982, Vick 1984, Vick 1986]
- 12-oxo-cis-phythodienoic acid + NADPH -> cis-3-oxo-2-(2'-pentenyl)cyclopentane-1-octanoic acid + NADP+ (wound-induced gene activation; product: OPC-8:0); Arabidopsis thaliana [Costa 2000]
- 12-oxo-phytodienoic acid + NADPH -> 3-oxo-2-(2'(Z)-pentenyl)-cyclopentane-1 octanoic acid + NADP+ (enzyme catalyzes a late step in the jasmonic acid biosynthetic pathway); Oryza sativa [Yara 2008]
- 3-oxo-2((2Z)-pentenyl)-cyclopentane-1-octanoic acid + NADP+ -> ? (in vitro, OPR3 reduces the jasmonic acid precursor (9S,13S)-12-oxophytodienoate as well as the enantiomeric (9R,13R)-12-oxophytodienoate, while its isozyme OPR1 is highly selective, accepting only (9R,13R)-12-oxophytodienoate as a substrate, the enzyme in plants relates to old yellow enzyme (OYE) from Saccharomyces cerevisiae); Solanum lycopersicum [Breithaupt 2009]
- 9R,13R-12-oxo-phytodienoic acid + NADPH -> ? + NADP+ (oxylipin); Arabidopsis sp. [Costa 2000]
- 9S,13R-12-oxo-phytodienoic acid + NADPH -> ? + NADP+ (does not utilize 13S-configured isomers); Arabidopsis thaliana [Schaller 1998]
- oxylipin + NADPH -> ? + NADP+; Solanum lycopersicum [Breithaupt 2001]

Substrates and products:
- OPR1 is able to transform 2,4,6-trinitrotoluene to yield nitro-reduced derivatives, it additionally produces the aromatic ring-reduced products hydride and dihydride Meisenheimer complexes; Arabidopsis thaliana [Beynon 2009]
- OPR2 is able to transform 2,4,6-trinitrotoluene to yield nitro-reduced derivatives; Arabidopsis thaliana [Beynon 2009]
- OPR3 is able to transform 2,4,6-trinitrotoluene to yield nitro-reduced derivatives; Arabidopsis thaliana [Beynon 2009]
- cyclohexanone, testosterone and progesterone are no substrates; Arabidopsis sp. [Costa 2000]
- isozyme OPR-1 does not convert 3-methylcyclopent-2-en-1-one; Solanum lycopersicum [Hall 2007]
- isozyme OPR-3 does not convert (2Z)-2-methylbut-2-enedioic acid; Solanum lycopersicum [Hall 2007]
- isozyme OPR5 is inactive; Pisum sativum [Matsui 2004]
- no activity of isozyme OPR2 with (15Z)-12-oxophyto-10,15-dienoate stereoisomers; Solanum lycopersicum [Strassner 2002]
- no activity towards fumaric acid, cyclohexanone and hexanal; Oryza sativa [Li 2011]
- no activity towards fumaric acid, cyclohexanone, isomeride maleic acid and hexanal; Oryza sativa [Li 2011]
- stereospecificity of isozymes, overview, isozyme OPR1 shows a broad substrate specificity reducing a wide range of alpha,beta-unsaturated carbonyl compounds; Arabidopsis thaliana, Solanum lycopersicum [Strassner 2002]
- stereospecificity of isozymes, overview, isozyme OPR3 shows a broad substrate specificity reducing a wide range of alpha,beta-unsaturated carbonyl compounds; Solanum lycopersicum [Strassner 2002]
- the photoinduced electron transfer is compared in the structurally homologous enzymes 12-oxophytodienoate reductase 1 (OPR1) and Old Yellow Enzyme 1 (OYE1). The inside of a protein active site is a complex/heterogeneous dielectric network where genetically programmed heterogeneity near the site of biological electron transfer can significantly affect the presence and lifetime of various intermediate states; Solanum lycopersicum [Kudisch 2020]
- (15Z)-12-oxophyto-10,15-dienoate + NADH + H+ <=> 8-[(1R,2R)-3-oxo-2-{(Z)-pent-2-enyl}cyclopentyl]octanoate + NAD+; Zea mays [Vick 1986]
- (15Z)-12-oxophyto-10,15-dienoate + NADPH + H+ -> 8-[(1R,2R)-3-oxo-2-((Z)-pent-2-enyl)cyclopentyl]octanoate + NADP+; Arabidopsis thaliana [Maynard 2020]
- (15Z)-12-oxophyto-10,15-dienoate + NADPH + H+ <=> 8-[(1R,2R)-3-oxo-2-{(Z)-pent-2-enyl}cyclopentyl]octanoate + NADP+; Pisum sativum [Ishiga 2002]
- (15Z)-12-oxophyto-10,15-dienoate + NADPH -> 8-[(1R,2R)-3-oxo-2-((Z)-pent-2-enyl)cyclopentyl]octanoate + NADP+; Zea mays, Solanum melongena, Pisum sativum [Vick 1982, Vick 1984, Ishiga 2002]
- (15Z)-12-oxophyto-10,15-dienoate + NADPH -> 8-[(1R,2R)-3-oxo-2-((Z)-pent-2-enyl)cyclopentyl]octanoate + NADP+ (preference of (-)-cis isomer over the (+)-cis-isomer); Oryza sativa [Sobajima 2003]
- (15Z)-12-oxophyto-10,15-dienoate + NADPH -> 8-[(1R,2R)-3-oxo-2-((Z)-pent-2-enyl)cyclopentyl]octanoate + NADP+ (racemic mixture as substrate is accepted by isozyme OPR1); Arabidopsis thaliana [Strassner 2002]
- (2E)-3,7-dimethylocta-2,6-dienal + NADH -> (3S)-3,7-dimethyloct-6-enal + NAD+ (90% conversion with OPR-3); Solanum lycopersicum [Hall 2007]
- (2E)-3,7-dimethylocta-2,6-dienal + NADH -> (3S)-3,7-dimethyloct-6-enal + NAD+ (above 99% conversion with OPR-1); Solanum lycopersicum [Hall 2007]
- (2E)-3,7-dimethylocta-2,6-dienal + NADPH -> (3S)-3,7-dimethyloct-6-enal + NADP+ (90% conversion with OPR-3); Solanum lycopersicum [Hall 2007]
- (2E)-3,7-dimethylocta-2,6-dienal + NADPH -> (3S)-3,7-dimethyloct-6-enal + NADP+ (above 99% conversion with OPR-1); Solanum lycopersicum [Hall 2007]
- (2Z)-2-methylbut-2-enedioic acid + NADH -> (2R)-2-methylbutanedioic acid + NAD+ (above 99% conversion with OPR-1); Solanum lycopersicum [Hall 2007]
- (2Z)-2-methylbut-2-enedioic acid + NADPH -> (2R)-2-methylbutanedioic acid + NADP+ (above 99% conversion with OPR-1); Solanum lycopersicum [Hall 2007]
- (9R,13R)-(15Z)-12-oxophyto-10,15-dienoate + NADPH -> (9R,13R)-8-[(1R,2R)-3-oxo-2-((Z)-pent-2-enyl)cyclopentyl]octanoate + NADP+ (isozyme OPR1, no activity with the (9S,13S)-(15Z)-12-oxophyto-10,15-dienoate enantiomer); Solanum lycopersicum [Strassner 2002]
- (9R,13R)-(15Z)-12-oxophyto-10,15-dienoate + NADPH -> (9R,13R)-8-[(1R,2R)-3-oxo-2-((Z)-pent-2-enyl)cyclopentyl]octanoate + NADP+ (isozymes OPR3); Solanum lycopersicum [Strassner 2002]
- (9S,13S)-(15Z)-12-oxophyto-10,15-dienoate + NADPH -> (9S,13S)-8-[(1R,2R)-3-oxo-2-((Z)-pent-2-enyl)cyclopentyl]octanoate + NADP+; Arabidopsis thaliana [Malone 2004]
- (9S,13S)-(15Z)-12-oxophyto-10,15-dienoate + NADPH -> (9S,13S)-8-[(1R,2R)-3-oxo-2-((Z)-pent-2-enyl)cyclopentyl]octanoate + NADP+ (isozyme OPR3); Solanum lycopersicum [Strassner 2002]
- (9S,13S)-12-oxo-phytodienoic acid + NADPH -> 3-oxo-2((2Z)-pentenyl)-cyclopentane-1-octanoic acid + NADP+; Solanum lycopersicum [Breithaupt 2006]
- (9S,13S)-12-oxophytodienoate + NADPH -> 3-oxo-2((2Z)-pentenyl)-cyclopentane-1-octanoic acid + NADP+; Solanum lycopersicum [Hall 2007]
- (E)-2-hexenal + NADPH + H+ -> hexanal + NADP+; Oryza sativa [Li 2011]
- 1,4-benzoquinone + NADPH + H+ -> ? + NADP+; Arabidopsis thaliana [Maynard 2020]
- 12-oxo-cis-phythodienoic acid + NADPH -> cis-3-oxo-2-(2'-pentenyl)cyclopentane-1-octanoic acid + NADP+; Solanum lycopersicum, Zea mays, Oryza sativa [Hall 2007, Engelberth 2007, Gu 2008, Tani 2008]
- 12-oxo-trans-phythodienoic acid + alpha-NADPH -> trans-3-oxo-2-(2'-pentenyl)cyclopentaneoctanoic acid + NADP+; Arabidopsis sp. [Costa 2000]
- 12-oxo-trans-phythodienoic acid + beta-NADPH -> trans-3-oxo-2-(2'-pentenyl)cyclopentaneoctanoic acid + NADP+; Arabidopsis sp. [Costa 2000]
- 12-oxo-trans-phythodienoic acid + NADPH -> t-3-oxo-2-(2'-pentenyl)cyclopentaneoctanoic acid + NADP+; Zea mays, Capnoides sempervirens [Vick 1986, Schaller 1998]
- 15-deoxy-DELTA12,14-prostaglandin J2 + alpha-NADPH -> ? + alpha-NADPH (PGJ2, an analogue of OPDA, rates of reaction with alpha-NADPH twenty times lower than those with beta-NADPH); Arabidopsis sp. [Costa 2000]
- 15-deoxy-DELTA12,14-prostaglandin J2 + beta-NADPH -> ? + NADP+ (PGJ2, an analogue of OPDA); Arabidopsis sp. [Costa 2000]
- 2,6,6-trimethylcyclohex-2-ene-1,4-dione + NADH -> (6R)-2,2,6-trimethylcyclohexane-1,4-dione + NAD+ (77% conversion with OPR-3); Solanum lycopersicum [Hall 2007]
- 2,6,6-trimethylcyclohex-2-ene-1,4-dione + NADH -> (6R)-2,2,6-trimethylcyclohexane-1,4-dione + NAD+ (above 98% conversion with OPR-1); Solanum lycopersicum [Hall 2007]
- 2,6,6-trimethylcyclohex-2-ene-1,4-dione + NADPH -> (6R)-2,2,6-trimethylcyclohexane-1,4-dione + NADP+ (78% conversion with OPR-3); Solanum lycopersicum [Hall 2007]
- 2,6,6-trimethylcyclohex-2-ene-1,4-dione + NADPH -> (6R)-2,2,6-trimethylcyclohexane-1,4-dione + NADP+ (above 98% conversion with OPR-1); Solanum lycopersicum [Hall 2007]
- 2-cyclohexen-1-ol + NADPH -> ? + NADP+; Oryza sativa [Li 2011]
- 2-cyclohexen-1-one + NADH -> ? + NAD+; Pseudomonas putida [Craig 1998]
- 2-cyclohexen-1-one + NADPH -> ? + NADP+ (best substrate); Pisum sativum [Ishiga 2002]
- 2-cyclohexen-1-one + NADPH -> ? + NADP+ (model substrate, isozyme OPR3); Pisum sativum [Matsui 2004]
- 2-cyclohexen-1-one + NADPH -> ? + NADP+ (model substrate, isozyme OPR4); Pisum sativum [Matsui 2004]
- 2-cyclohexen-1-one + NADPH -> ? + NADP+ (model substrate, isozyme OPR6); Pisum sativum [Matsui 2004]
- 2-cyclohexen-1-one + NADPH -> ? + NADP+ (model substrate, isozymes OPR1); Pisum sativum [Matsui 2004]
- 2-cyclohexen-1-one + NADPH -> ? + NADP+ (model substrate, isozymes OPR2); Pisum sativum [Matsui 2004]
- 2-cyclohexen-1-one <=> ?; Pisum sativum [Ishiga 2002]
- 2-methylcyclopent-2-en-1-one + NADH -> (2S)-2-methylcyclopentanone + NAD+ (19% conversion with OPR-3); Solanum lycopersicum [Hall 2007]
- 2-methylcyclopent-2-en-1-one + NADH -> (2S)-2-methylcyclopentanone + NAD+ (58% conversion with OPR-1); Solanum lycopersicum [Hall 2007]
- 2-methylcyclopent-2-en-1-one + NADPH + H+ -> (2S)-2-methylcyclopentanone + NAD+; Arabidopsis thaliana [Maynard 2020]
- 2-methylcyclopent-2-en-1-one + NADPH -> (2S)-2-methylcyclopentanone + NADP+ (27% conversion with OPR-3); Solanum lycopersicum [Hall 2007]
- 2-methylcyclopent-2-en-1-one + NADPH -> (2S)-2-methylcyclopentanone + NADP+ (45% conversion with OPR-1); Solanum lycopersicum [Hall 2007]
- 3-methyl-1-phenyl-1H-pyrrole-2,5-dione + NADH -> (3R)-3-methyl-1-phenylpyrrolidine-2,5-dione + NAD+ (99% conversion with OPR-1); Solanum lycopersicum [Hall 2007]
- 3-methyl-1-phenyl-1H-pyrrole-2,5-dione + NADH -> (3R)-3-methyl-1-phenylpyrrolidine-2,5-dione + NAD+ (99% conversion with OPR-3); Solanum lycopersicum [Hall 2007]
- 3-methyl-1-phenyl-1H-pyrrole-2,5-dione + NADPH -> (3R)-3-methyl-1-phenylpyrrolidine-2,5-dione + NADP+ (99% conversion with OPR-1); Solanum lycopersicum [Hall 2007]
- 3-methyl-1-phenyl-1H-pyrrole-2,5-dione + NADPH -> (3R)-3-methyl-1-phenylpyrrolidine-2,5-dione + NADP+ (99% conversion with OPR-3); Solanum lycopersicum [Hall 2007]
- 3-methylcyclopent-2-en-1-one + NADH -> (3S)-3-methylcyclopentanone + NAD+ (2% conversion with OPR-3); Solanum lycopersicum [Hall 2007]
- 3-methylcyclopent-2-en-1-one + NADPH -> (3S)-3-methylcyclopentanone + NADP+ (1% conversion with OPR-3); Solanum lycopersicum [Hall 2007]
- 8-[(1R,2R)-3-oxo-2-((Z)-pent-2-enyl)cyclopentyl]octanoate + NADP+ -> (15Z)-12-oxophyto-10,15-dienoate + NADPH + H+; Triticum aestivum [Dong 2013]
- [(E)-1-methyl-2-nitroethenyl]benzene + NADH + H+ -> [(1R)-1-methyl-2-nitroethyl]benzene + NAD+ (above 99% conversion with OPR-1); Solanum lycopersicum [Hall 2007]
- [(E)-1-methyl-2-nitroethenyl]benzene + NADH + H+ -> [(1S)-1-methyl-2-nitroethyl]benzene + NAD+ (69% conversion with OPR-3); Solanum lycopersicum [Hall 2007]
- [(E)-1-methyl-2-nitroethenyl]benzene + NADPH + H+ -> [(1R)-1-methyl-2-nitroethyl]benzene + NADP+ (above 99% conversion with OPR-1); Solanum lycopersicum [Hall 2007]
- [(E)-1-methyl-2-nitroethenyl]benzene + NADPH + H+ -> [(1S)-1-methyl-2-nitroethyl]benzene + NADP+ (72% conversion with OPR-3); Solanum lycopersicum [Hall 2007]
- beta-oestradiol + NADPH -> ? + NADP+; Saccharomyces cerevisiae [Costa 2000]
- beta-oestradiol + NADPH -> ? + NADP+ (very low but significant oxidoreductase activity, detected in micromolar quantities); Arabidopsis sp. [Costa 2000]
- codeinone + NADH -> hydrocodone + NAD+; Pseudomonas putida [Craig 1998]
- cyclohexenone + alpha-NADPH -> ? + NADP+; Arabidopsis sp. [Costa 2000]
- cyclohexenone + beta-NADPH -> ?; Saccharomyces cerevisiae, Arabidopsis sp. [Costa 2000]
- maleic acid + NADPH + H+ -> ? + NADP+; Arabidopsis thaliana [Maynard 2020]
- maleic acid + NADPH -> ?; Oryza sativa [Li 2011]
- methyl vinyl ketone + NADPH + H+ -> hexanal + NADP+; Arabidopsis thaliana [Maynard 2020]
- morphinone + NADH -> hydromorphone + NAD+; Pseudomonas putida [Craig 1998]
- N-ethyl-maleimide + NADPH + H+ -> ? + NAD+; Arabidopsis thaliana [Maynard 2020]
- racemic 12-oxo-phytodienoic acid + NADPH -> ?; Oryza sativa [Li 2011]
- testosterone + NADPH + H+ -> ? + NADP+; Saccharomyces cerevisiae [Costa 2000]
- trans-hex-2-enal + NADPH + H+ -> hexanal + NADP+; Arabidopsis thaliana [Maynard 2020]
- trans-hex-2-enal + NADPH -> hexanal + NADP+; Solanum lycopersicum [Breithaupt 2006]

References:
[Vick 1982] Vick, B.A.; Zimmerman, D.C. Levels of oxygenated fatty acids in young corn and sunflower plants (1982), Plant Physiol., 69, 1103-1108.
[Vick 1984] Vick, B.A.; Zimmerman, D.C. Biosynthesis of jasmonic acid by several plant species (1984), Plant Physiol., 75, 458-461.
[Vick 1986] Vick, B.A.; Zimmerman, D.C. Characterization of 12-oxo-phytodienoic acid reductase in corn (1986), Plant Physiol., 80, 202-205.
[Schaller 1997] Schaller, F.; Weiler, E.W. Molecular cloning and characterization of 12-oxophytodienoate reductase, an enzyme of the octadecanoid signaling pathway from Arabidopsis thaliana. Structural and functional relationship to yeast old yellow enzyme (1997), J. Biol. Chem., 272, 28066-28072.
[Schaller 1998] Schaller, F.; Hennig, P.; Weiler, E.W. 12-Oxophytodienoate-10,11-reductase: occurrence of two isoenzymes of different specificity against stereoisomers of 12-oxophytodienoic acid (1998), Plant Physiol., 118, 1345-1351.
[Biesgen 1999] Biesgen, C.; Weiler, E. Structure and regulation of OPR1 and OPR2, two closely related genes encoding 12-oxophytodienoic acid-10,11-reductases from Arabidopsis thaliana (1999), Planta, 208, 155-165.
[Costa 2000] Costa, C.L.; Arruda, P.; Benedetti, C.E. An Arabidopsis gene induced by wounding functionally homologous to flavoprotein oxidoreductases (2000), Plant Mol. Biol., 44, 61-71.
[Schaller 2000] Schaller, F.; Biesgen, C.; Muessig, C.; Altmann, T.; Weiler, E.W. 12-Oxophytodienoate reductase 3 (OPR3) is the isoenzyme involved in jasmonate biosynthesis (2000), Planta, 210, 979-984.
[Breithaupt 2001] Breithaupt, C.; Strassner, J.; Breitinger, U.; Huber, R.; Macheroux, P.; Schaller, A.; Clausen, T. X-ray structure of 12-oxophytodienoate reductase 1 provides structural insight into substrate binding and specificity within the family of OYE (2001), Structure, 9, 419-429.
[Matsui 2004] Matsui, H.; Nakamura, G.; Ishiga, Y.; Toshima, H.; Inagaki, Y.; Toyoda, K.; Shiraishi, T.; Ichinose, Y. Structure and expression of 12-oxophytodienoate reductase (subgroup I) genes in pea, and characterization of the oxidoreductase activities of their recombinant products (2004), Mol. Genet. Genomics, 271, 1-10.
[Ishiga 2002] Ishiga, Y.; Funato, A.; Tachiki, T.; Toyoda, K.; Shiraishi, T.; Yamada, T.; Ichinose, Y. Expression of the 12-oxophytodienoic acid 10,11-reductase gene in the compatible interaction between pea and fungal pathogen (2002), Plant Cell Physiol., 43, 1210-1220.
[Strassner 2002] Strassner, J.; Schaller, F.; Frick, U.B.; Howe, G.A.; Weiler, E.W.; Amrhein, N.; Macheroux, P.; Schaller, A. Characterization and cDNA-microarray expression analysis of 12-oxophytodienoate reductases reveals differential roles for octadecanoid biosynthesis in the local versus the systemic wound response (2002), Plant J., 32, 585-601.
[Sobajima 2003] Sobajima, H.; Takeda, M.; Sugimori, M.; Kobashi, N.; Kiribuchi, K.; Cho, E.M.; Akimoto, C.; Yamaguchi, T.; Minami, E.; Shibuya, N.; Schaller, F.; Weiler, E.W.; Yoshihara, T.; Nishida, H.; Nojiri, H.; Omori, T.; Nishiyama, M.; Yamane, H. Cloning and characterization of a jasmonic acid-responsive gene encoding 12-oxophytodienoic acid reductase in suspension-cultured rice cells (2003), Planta, 216, 692-698.
[Malone 2004] Malone, T.E.; Madson, S.E.; Wrobel, R.L.; Jeon, W.B.; Rosenberg, N.S.; Johnson, K.A.; Bingman, C.A.; Smith, D.W.; Phillips, G.N., Jr.; Markley, J.L.; Fox, B.G. X-ray structure of Arabidopsis At2g06050, 12-oxophytodienoate reductase isoform 3 (2004), Proteins, 58, 243-245.
[Breithaupt 2006] Breithaupt, C.; Kurzbauer, R.; Lilie, H.; Schaller, A.; Strassner, J.; Huber, R.; Macheroux, P.; Clausen, T. Crystal structure of 12-oxophytodienoate reductase 3 from tomato: self-inhibition by dimerization (2006), Proc. Natl. Acad. Sci. USA, 103, 14337-14342.
[Fox 2005] Fox, B.G.; Malone, T.E.; Johnson, K.A.; Madson, S.E.; Aceti, D.; Bingman, C.A.; Blommel, P.G.; Buchan, B.; Burns, B.; Cao, J.; Cornilescu, C.; Doreleijers, J.; Ellefson, J.; Frederick, R.; Geetha, H.; Hruby, D.; Jeon, W.B.; Kimball, T.; Kunert, J.; Markley, J.L.; Newman, C.; Olson, A.; Peterson, F.C.; Phillips, G.N.; Primm, J.; Ramirez, B.; Rosenberg, N.S.; Runnels, M.; Seder, K.; Shaw, J.; Smith, D.W.; Sreenath, H.; Song, J.; Sussman, M.R.; Thao, S.; Troestler, D.; Tyler, E.; Tyler, R.; Ulrich, E.; Vinarov, D.; Vojtik, F.; Volkman, B.F.; Wesenberg, G.; Wrobel, R.L.; Zhang, J.; Zhao, Q.; Zolnai, Z. X-ray structure of Arabidopsis At1g77680, 12-oxophytodienoate reductase isoform 1 (2005), Proteins, 61, 206-208.
[Craig 1998] Craig, D.H.; Moody, P.C.; Bruce, N.C.; Scrutton, N.S. Reductive and oxidative half-reactions of morphinone reductase from Pseudomonas putida M10: a kinetic and thermodynamic analysis (1998), Biochemistry, 37, 7598-7607.
[Hall 2007] Hall, M.; Stueckler, C.; Kroutil, W.; Macheroux, P.; Faber, K. Asymmetric bioreduction of activated alkenes using cloned 12-oxophytodienoate reductase isoenzymes OPR-1 and OPR-3 from Lycopersicon esculentum (tomato): a striking change of stereoselectivity (2007), Angew. Chem., 46, 3934-3937.
[Engelberth 2007] Engelberth, J.; Seidl-Adams, I.; Schultz, J.C.; Tumlinson, J.H. Insect elicitors and exposure to green leafy volatiles differentially upregulate major octadecanoids and transcripts of 12-oxo phytodienoic acid reductases in Zea mays (2007), Mol. Plant Microbe Interact., 20, 707-716.
[Gu 2008] Gu, D.; Liu, X.; Wang, M.; Zheng, J.; Hou, W.; Wang, G.; Wang, J. Overexpression of ZmOPR1 in Arabidopsis enhanced the tolerance to osmotic and salt stress during seed germination (2008), Plant Sci., 174, 124-130.
[Tani 2008] Tani, T.; Sobajima, H.; Okada, K.; Chujo, T.; Arimura, S.; Tsutsumi, N.; Nishimura, M.; Seto, H.; Nojiri, H.; Yamane, H. Identification of the OsOPR7 gene encoding 12-oxophytodienoate reductase involved in the biosynthesis of jasmonic acid in rice (2008), Planta, 227, 517-526.
[Yara 2008] Yara, A.; Yaeno, T.; Hasegawa, M.; Seto, H.; Seo, S.; Kusumi, K.; Iba, K. Resistance to Magnaporthe grisea in transgenic rice with suppressed expression of genes encoding allene oxide cyclase and phytodienoic acid reductase (2008), Biochem. Biophys. Res. Commun., 376, 460-465.
[Breithaupt 2009] Breithaupt, C.; Kurzbauer, R.; Schaller, F.; Stintzi, A.; Schaller, A.; Huber, R.; Macheroux, P.; Clausen, T. Structural basis of substrate specificity of plant 12-oxophytodienoate reductases (2009), J. Mol. Biol., 392, 1266-1277.
[Beynon 2009] Beynon, E.R.; Symons, Z.C.; Jackson, R.G.; Lorenz, A.; Rylott, E.L.; Bruce, N.C. The role of oxophytodienoate reductases in the detoxification of the explosive 2,4,6-trinitrotoluene by Arabidopsis (2009), Plant Physiol., 151, 253-261.
[Li 2009] Li, W.; Liu, B.; Yu, L.; Feng, D.; Wang, H.; Wang, J. Phylogenetic analysis, structural evolution and functional divergence of the 12-oxo-phytodienoate acid reductase gene family in plants (2009), BMC Evol. Biol., 9, 90.
[Abu-Romman 2012] Abu-Romman, S. Molecular cloning and expression of 12-oxophytodienoic acid reductase gene from barley (2012), Aust. J. Crop Sci., 6, 649-655.
[Li 2011] Li, W.; Zhou, F.; Liu, B.; Feng, D.; He, Y.; Qi, K.; Wang, H.; Wang, J. Comparative characterization, expression pattern and function analysis of the 12-oxo-phytodienoic acid reductase gene family in rice (2011), Plant Cell Rep., 30, 981-995.
[Han 2011] Han, B.; Malone, T.; Kim, D.; Bingman, C.; Kim, H.; Fox, B.; Phillips Jr., G. Crystal structure of Arabidopsis thaliana 12-oxophytodienoate reductase isoform 3 in complex with 8-iso prostaglandin A 1 (2011), Proteins, 79, 3236-3241.
[Xin 2017] Xin, Z.; Zhang, J.; Ge, L.; Lei, S.; Han, J.; Zhang, X.; Li, X.; Sun, X. A putative 12-oxophytodienoate reductase gene CsOPR3 from Camellia sinensis, is involved in wound and herbivore infestation responses (2017), Gene, 615, 18-24 .
[Dong 2013] Dong, W.; Wang, M.; Xu, F.; Quan, T.; Peng, K.; Xiao, L.; Xia, G. Wheat oxophytodienoate reductase gene TaOPR1 confers salinity tolerance via enhancement of abscisic acid signaling and reactive oxygen species scavenging (2013), Plant Physiol., 161, 1217-1228 .
[Pigolev 2018] Pigolev, A.V.; Miroshnichenko, D.N.; Pushin, A.S.; Terentyev, V.V.; Boutanayev, A.M.; Dolgov, S.V.; Savchenko, T.V. Overexpression of Arabidopsis OPR3 in hexaploid wheat (Triticum aestivum L.) alters plant development and freezing tolerance (2018), Int. J. Mol. Sci., 19, 3989 .
[Kudisch 2020] Kudisch, B.; Oblinsky, D.G.; Black, M.J.; Zieleniewska, A.; Emmanuel, M.A.; Rumbles, G.; Hyster, T.K.; Scholes, G.D. Active-site environmental factors customize the photophysics of photoenzymatic old yellow enzymes (2020), J. Phys. Chem. B, 124, 11236-11249 .
[Komarkova 2020] Komarkova, M.; Chromy, J.; Pokorna, E.; Soudek, P.; Machova, P. Physiological and transcriptomic response of grey poplar (Populus x canescens Aiton Sm.) to cadmium stress (2020), Plants (Basel), 9, 1485 .
[Maynard 2020] Maynard, D.; Kumar, V.; Sproi, J.; Dietz, K.J. 12-Oxophytodienoic acid reductase 3 (OPR3) functions as NADPH-dependent alpha,beta-ketoalkene reductase in detoxification and monodehydroascorbate reductase in redox homeostasis (2020), Plant Cell Physiol., 61, 584-595 .